Relations of Homo sapiens VNN1 in HumanCyc, through Pathway Commons
Pathway Commons derived these pairs by rule from the database's reactions. Any PMIDs belong to those reactions, and may not test the pair.

VNN1 catalyses a step that precedes the step catalysed by ADO [PMID 10567687, 17581819]; PANK1 [PMID 10567687, 11491533, 17631502]; PANK2 [PMID 10567687, 11491533]; PANK3 [PMID 10567687, 11491533, 17631502]; PANK4 [PMID 10567687, 11491533].
VNN1 controls consumption of pantetheine [PMID 8934567, 10567687, 11491533, 22155241, 25478849, 32234503].
VNN1 controls production of (R)-pantothenate [PMID 8934567, 10567687, 11491533, 22155241, 25478849, 32234503]; cysteaminium [PMID 8934567, 10567687, 11491533, 22155241, 25478849, 32234503].